Pathway: dUMP biosynthesis
Organism: Pseudomonas aeruginosa (strain UCBPP-PA14)

Class: Pyrimidine metabolism

Sub-pathway: dUMP from dCTP (dUTP route)
Step 1 of 2: dCTP deaminase, gene dcd (PA14_19090), UniProt Q02QW9, EC 3.5.4.13
  dCTP + H2O + H(+) = dUTP + NH4(+) [RHEA:22680]
  Function: Catalyzes the deamination of dCTP to dUTP.
  Evidence for the pathway: by sequence model
Step 2 of 2: Deoxyuridine 5'-triphosphate nucleotidohydrolase, gene dut (PA14_70260), UniProt Q02E41, EC 3.6.1.23
  dUTP + H2O = dUMP + diphosphate + H(+) [RHEA:10248]
  Cofactors: Mg(2+)
  Evidence for the pathway: by sequence model
